Relations of Homo sapiens NKX2-3 in Comparative Toxicogenomics Database, through Pathway Commons
Gene-to-gene relations here were derived automatically, often by joining two papers through a shared chemical. They need not mean that one gene acts on the other.

NKX2-3 is affected by Aflatoxin B2 alpha [PMID 30157460]; CGP 52608 [PMID 28238834]; aflatoxin B1 [PMID 27153756]; arsenite(3-) [PMID 23974009]; benzo[a]pyrene [PMID 27901495]; bisphenol A [PMID 31601247]; entinostat [PMID 27188386]; iron dichloride [PMID 35984750]; valproic acid [PMID 25979313].
NKX2-3 is in a complex with RORA.